Molecular Mechanisms of Neurodegeneration in PD
What causes cell death in Parkinson’s Disease?. Amitabh Gupta, et al. Ann Neurol. ;64(0 2):S3-15. PMC4118469, F1

Molecular Mechanisms of Neurodegeneration in PD. There are multiple potential pathways of cell death in PD. It is unclear at the present time whether these pathways converge to one overarching central cell death mechanism in PD or whether they are independently and distinctly involved in different forms of genetic and sporadic PD. On the left are potential mechanisms and therapeutic targets for sporadic PD. Central to sporadic PD is mitochondrial complex I deficiency, which is modeled by MPTP and other complex I inhibitors. MPTP is converted by monoamine oxidase B (MAOB) to MPP+ where it is concentrated in dopamine neurons due to its high affinity for the DA transporter (DAT) followed by transport and concentration into the mitochondria due to its positive charge. Once in the mitochondria, MPP+ poisons the mitochondria by inhibiting complex I. Selegiline and rasagiline were initially used as neuroprotective agents due their inhibition of MAOB, but it is now thought that they may actually inhibit GAPDH-dependent-cell death pathways downstream of complex I inhibition. Calcium channel antagonists of the dihydropyridine class may rejuvenate DA neurons to the point where they use sodium channels for their characteristic pacing, thus rendering them resistance to toxic effects of complex I inhibition. Co-enzyme Q10 and creatine have neuroprotective properties in animal models of PD through augmenting the function of mitochondria. Complex I inhibition leads to cell death through classic apoptotic pathways, endoplasmic reticulum (ER) stress as well as neuronal nitric oxide synthase (nNOS) activation, DNA damage and poly (ADP-ribose) polymerase (PARP) activation. Accompanying derangements in mitochondrial complex I is the subsequent activation of microglia. Strategies aimed at reducing the inflammatory process in PD holds particular promise. On the right are potential therapeutic opportunities for familial PD. DJ-1 appears to function in controlling the level of reactive oxygen species (ROS). Reducing oxidative stress and/or restoring DJ-1 function may be protective. PINK1 is a mitochondrial kinase and disruption of PINK1 may lead to alterations in the function of TRAP1 and HtrA2 setting in motion cell death pathways. Thus, strategies aimed at inhibiting TRAP1 and/or HtrA2 as well as enhancing PINK1 may be beneficial. Parkin is an E3 ubiquitin (Ub) ligase and strategies aimed at maintaining its catalytic activity are particularly attractive, as well as, lowering the burden of toxic substrates such as aminoacyl-tRNA synthetase (ARS) interacting multifunctional protein type 2 (AIMP2) and the Far Upstream Element-binding Protein-1 (FBP-1), which are degraded by the ubiquitin proteasome system (UPS) in a parkin-dependent manner. S-nitrosylation (SNO) of parkin inhibits its activity and interfering with this process may also be protective. PINK1 and parkin appear to function in a common genetic pathway with PINK1 acting upstream of parkin, thus maintaining parkin function will in theory inhibit PINK1 dependent cell death pathways. LRRK2 kinase and/or GTPase inhibitors may be beneficial against cell death due to LRRK2 mutations. Reducing ROS and reactive nitrogen species (RNS), modulating α-synuclein (α-syn) phosphorylation (PO4), reducing α-synuclein levels through RNAi or immunotherapy, reducing α-synuclein oligomerization, inhibiting α-synuclein cleavage or enhancing the degradation of α-synuclein through inhibition of SIRT2 are potential targets to reduce neurodegeneration by derangements in α-synuclein.

Candidate Homo sapiens genes, from OCR of the figure and alias matching: MAOB, LRRK2, HTRA2, TRAP1, PINK1, GAPDH, FBP1, SIRT2
Candidate Mus musculus genes, from OCR of the figure and alias matching: da, Maob, Lrrk2, Htra2, Trap1, Pink1, sno, tu, Gapdh, Sirt2
